Fatty acid beta-oxidation in Shigella flexneri serotype 5b (strain 8401)

Class: Lipid metabolism

Member: 3-ketoacyl-CoA thiolase, gene fadA (SFV_3655), UniProt Q0SZ35, EC 2.3.1.16
  an acyl-CoA + acetyl-CoA = a 3-oxoacyl-CoA + CoA [RHEA:21564]
  Location: Cytoplasm
  Evidence for the pathway: by sequence model
Member: Fatty acid oxidation complex subunit alpha, gene fadB (SFV_3654), UniProt Q0SZ36, EC 4.2.1.17, 5.1.2.3, 5.3.3.8, 1.1.1.35
  a (3S)-3-hydroxyacyl-CoA + NAD(+) = a 3-oxoacyl-CoA + NADH + H(+) [RHEA:22432]
  a (3S)-3-hydroxyacyl-CoA = a (2E)-enoyl-CoA + H2O [RHEA:16105]
  a 4-saturated-(3S)-3-hydroxyacyl-CoA = a (3E)-enoyl-CoA + H2O [RHEA:20724]
  (3S)-3-hydroxybutanoyl-CoA = (3R)-3-hydroxybutanoyl-CoA [RHEA:21760]
  a (3Z)-enoyl-CoA = a 4-saturated (2E)-enoyl-CoA [RHEA:45900]
  a (3E)-enoyl-CoA = a 4-saturated (2E)-enoyl-CoA [RHEA:45228]
  Function: Involved in the aerobic and anaerobic degradation of long-chain fatty acids via beta-oxidation cycle. Catalyzes the formation of 3-oxoacyl-CoA from enoyl-CoA via L-3-hydroxyacyl-CoA. It can also use D-3-hydroxyacyl-CoA and cis-3-enoyl-CoA as substrate.
  Evidence for the pathway: by sequence model
Member: 3-ketoacyl-CoA thiolase, gene fadI (SFV_2410), UniProt Q0T2E5, EC 2.3.1.16
  an acyl-CoA + acetyl-CoA = a 3-oxoacyl-CoA + CoA [RHEA:21564]
  Location: Cytoplasm
  Function: Catalyzes the final step of fatty acid oxidation in which acetyl-CoA is released and the CoA ester of a fatty acid two carbons shorter is formed.
  Evidence for the pathway: by sequence model
Member: Fatty acid oxidation complex subunit alpha, gene fadJ (SFV_2409), UniProt Q0T2E6, EC 4.2.1.17, 5.1.2.3, 1.1.1.35
  a (3S)-3-hydroxyacyl-CoA = a (2E)-enoyl-CoA + H2O [RHEA:16105]
  a 4-saturated-(3S)-3-hydroxyacyl-CoA = a (3E)-enoyl-CoA + H2O [RHEA:20724]
  a (3S)-3-hydroxyacyl-CoA + NAD(+) = a 3-oxoacyl-CoA + NADH + H(+) [RHEA:22432]
  (3S)-3-hydroxybutanoyl-CoA = (3R)-3-hydroxybutanoyl-CoA [RHEA:21760]
  Location: Cytoplasm
  Function: Catalyzes the formation of a hydroxyacyl-CoA by addition of water on enoyl-CoA. Also exhibits 3-hydroxyacyl-CoA epimerase and 3-hydroxyacyl-CoA dehydrogenase activities.
  Evidence for the pathway: by sequence model
